Signaling pathway of NGF-induced neurite outgrowth in PC12 cells
Local Phosphatidylinositol 3,4,5-Trisphosphate Accumulation Recruits Vav2 and Vav3 to Activate Rac1/Cdc42 and Initiate Neurite Outgrowth in Nerve Growth Factor-stimulated PC12 Cells. Kazuhiro Aoki, et al. Mol Biol Cell. 2005 May;16(5):2207-2217. PMC1087229, F8

Schematic representation of signaling pathway of NGF-induced neurite outgrowth in PC12 cells. In the early phase (0–10 min), global activation of PI3-kinase upon NGF stimulation recruited Vav2 and Vav3 to activate Rac1/Cdc42 in broad areas. Lamellipodial protrusion at the cell periphery was concomitantly observed. Sos1 partially mediated Cdc42 activation only in cell bodies immediately after NGF addition. In the late phase (10–30 min), NGF/TrkA signaling drives a cycling of positive feedback loop comprised of PI3-kinase, Vav2/3, Rac1/Cdc42, and actin cytoskeleton; this feedback loop promotes neurite outgrowth by regulating morphological dynamics.

Automatic matches of the figure's words to Homo sapiens gene names (unchecked): NGF, SOS1, VAV3, VAV2, RAC1, CDC42
